Organism: Burkholderia ambifaria (strain ATCC BAA-244 / DSM 16087 / CCUG 44356 / LMG 19182 / AMMD) (Burkholderia cepacia (strain AMMD))

Sub-pathway: N-acetyl-alpha-D-glucosamine 1-phosphate from alpha-D-glucosamine 6-phosphate (route II)
Step 2 of 2: Bifunctional protein GlmU, gene glmU (Bamb_3028), UniProt Q0BB89, EC 2.7.7.23, 2.3.1.157
  alpha-D-glucosamine 1-phosphate + acetyl-CoA = N-acetyl-alpha-D-glucosamine 1-phosphate + CoA + H(+) [RHEA:13725]
  N-acetyl-alpha-D-glucosamine 1-phosphate + UTP + H(+) = UDP-N-acetyl-alpha-D-glucosamine + diphosphate [RHEA:13509]
  Cofactors: Mg(2+)
  Location: Cytoplasm
  Function: Catalyzes the last two sequential reactions in the de novo biosynthetic pathway for UDP-N-acetylglucosamine (UDP-GlcNAc). The C-terminal domain catalyzes the transfer of acetyl group from acetyl coenzyme A to glucosamine-1-phosphate (GlcN-1-P) to produce N-acetylglucosamine-1-phosphate (GlcNAc-1-P), which is converted into UDP-GlcNAc by the transfer of uridine 5-monophosphate (from uridine 5-triphosphate), a reaction catalyzed by the N-terminal domain.
  Evidence for the pathway: by sequence model

Sub-pathway: UDP-N-acetyl-alpha-D-glucosamine from N-acetyl-alpha-D-glucosamine 1-phosphate
Step 1 of 1: Bifunctional protein GlmU, gene glmU (Bamb_3028), UniProt Q0BB89, EC 2.7.7.23, 2.3.1.157
  alpha-D-glucosamine 1-phosphate + acetyl-CoA = N-acetyl-alpha-D-glucosamine 1-phosphate + CoA + H(+) [RHEA:13725]
  N-acetyl-alpha-D-glucosamine 1-phosphate + UTP + H(+) = UDP-N-acetyl-alpha-D-glucosamine + diphosphate [RHEA:13509]
  Cofactors: Mg(2+)
  Location: Cytoplasm
  Evidence for the pathway: by sequence model

Pathway: UDP-N-acetyl-alpha-D-glucosamine biosynthesis (nucleotide-sugar biosynthesis) in Burkholderia ambifaria (strain ATCC BAA-244 / DSM 16087 / CCUG 44356 / LMG 19182 / AMMD) (Burkholderia cepacia (strain AMMD)).
